MNXR156176: Epoxyqueuosine reductase

Reaction: Epoxyqueuosine34 in tRNA (MNXM1092955) + NADP(+) (MNXM5) + H2O (WATER) = Quenosine34 tRNA (MNXM1094087) + NADPH (MNXM738702)
Not balanced or not checked.
Compounds:
- Epoxyqueuosine34 in tRNA (MNXM1092955; biggM:epquetrna)
- NADP(+) (MNXM5; chebi:58349), C21H25N7O17P3, charge -3, SMILES NC(=O)C1=CC=C[N+]([C@@H]2O[C@H](COP(=O)([O-])OP(=O)([O-])OC[C@H]3O[C@@H](N4C=NC5=C4N=CN=C5N)[C@H](OP(=O)([O-])[O-])[C@@H]3O)[C@@H](O)[C@H]2O)=C1
- H2O (WATER; mnx:WATER), H2O, charge 0, SMILES [H]O[H]
- Quenosine34 tRNA (MNXM1094087; biggM:quetrna)
- NADPH (MNXM738702; chebi:57783), C21H26N7O17P3, charge -4, SMILES NC(=O)C1=CN([C@@H]2O[C@H](COP(=O)([O-])OP(=O)([O-])OC[C@H]3O[C@@H](N4C=NC5=C4N=CN=C5N)[C@H](OP(=O)([O-])[O-])[C@@H]3O)[C@@H](O)[C@H]2O)C=CC1

The same reaction in each source database:
- BiGG EPOXQR (Epoxyqueuosine reductase): H+ + Nicotinamide adenine dinucleotide phosphate - reduced + Quenosine34 tRNA = H2O H2O + Nicotinamide adenine dinucleotide phosphate + Epoxyqueuosine34 in tRNA
